BioQ regulon
Rhodococcus erythropolis PR4, RegPrecise 3

Biological process: Biotin biosynthesis
Effector: Biotin
Regulator family: TetR
Regulator locus tag: RER_34890
Regulog: BioQ - Actinomycetales
Regulator type: Transcription factor
Regulation mode: repressor
Size: 5 genes in 4 operons
Method: comparative genomics reconstruction; positions are relative to the first gene's start codon

Regulated operons:
Operon bioF-bioD
  Site: GTTGAACGGTGTTCAAG at -18 (score 5.7)
  bioF (RER_35040): 8-amino-7-oxononanoate synthase
  bioD (RER_35030): dethiobiotin synthetase
Operon bioQ
  Sites: ATTGAACACCGTACAAG at -124 (score 5.4); GTTGAACGGTGTTCACG at -108 (score 5.3)
  bioQ (RER_34890): biotin repressor, TetR family
Operon bioA
  Site: CTTGAACACCGTTCAAC at -37 (score 5.7)
  bioA (RER_35050): adenosylmethionine-8-amino-7-oxononanoate aminotransferase
Operon bioB
  Sites: CGTGAACACCGTTCAAC at -58 (score 5.3); CTTGTACGGTGTTCAAT at -42 (score 5.4)
  bioB (RER_34880): biotin synthase
